Organism: Homo sapiens
Cofactors: 2 Magnesium
EC: 2.7.1.134; 2.7.1.159

Function:
Kinase that can phosphorylate various inositol polyphosphate such as Ins(3,4,5,6)P4 or Ins(1,3,4)P3. Phosphorylates Ins(3,4,5,6)P4 at position 1 to form Ins(1,3,4,5,6)P5. This reaction is thought to have regulatory importance, since Ins(3,4,5,6)P4 is an inhibitor of plasma membrane Ca(2+)-activated Cl(-) channels, while Ins(1,3,4,5,6)P5 is not. Also phosphorylates Ins(1,3,4)P3 on O-5 and O-6 to form Ins(1,3,4,6)P4, an essential molecule in the hexakisphosphate (InsP6) pathway. Also acts as an inositol polyphosphate phosphatase that dephosphorylate Ins(1,3,4,5)P4 and Ins(1,3,4,6)P4 to Ins(1,3,4)P3, and Ins(1,3,4,5,6)P5 to Ins(3,4,5,6)P4. May also act as an isomerase that interconverts the inositol tetrakisphosphate isomers Ins(1,3,4,5)P4 and Ins(1,3,4,6)P4 in the presence of ADP and magnesium. Probably acts as the rate-limiting enzyme of the InsP6 pathway. Modifies TNF-alpha-induced apoptosis by interfering with the activation of TNFRSF1A-associated death domain.

Reactions catalysed:
Adenosine triphosphate + Inositol 1,3,4-trisphosphate => Adenosine diphosphate + 1D-Myo-inositol 1,3,4,6-tetrakisphosphate
Inositol 1,3,4,5,6-pentakisphosphate + Adenosine diphosphate => D-Myo-inositol 3,4,5,6-tetrakisphosphate + Adenosine triphosphate
Inositol 1,3,4-trisphosphate + Adenosine triphosphate => Inositol 1,3,4,5-tetraphosphate + Adenosine diphosphate

Enzyme or complex: Inositol-tetrakisphosphate 1-kinase (ITPK1, UniProt Q13572)